Organism: Homo sapiens

Receptors in cell-cell communication lists:
KIR3DL3 (Killer cell immunoglobulin-like receptor 3DL3): listed by Cellinker (via LIANA)

Ligand: EDA2R
Protein name: Tumor necrosis factor receptor superfamily member 27